Pentoxifylline
organism not stated, Comparative Toxicogenomics Database, MeSH D010431

Pentoxifylline results in decreased activity of protein:
- PDE5A (PMID 20194575)

Pentoxifylline results in decreased expression of mRNA:
- TNF (PMID 16581537)

Pentoxifylline results in decreased expression of protein:
- TNF (PMID 15145246)

Pentoxifylline results in increased activity of protein:
- TNF (PMID 7598686)

Interactions in context:
- Pentoxifylline binds to and results in increased activity of DRD1 protein (PMID 11234661, 6858777)
- Pentoxifylline inhibits the reaction [[Lipopolysaccharides co-treated with IFNG protein] results in increased abundance of Nitric Oxide] (PMID 11161985)
- Pentoxifylline inhibits the reaction [[Lipopolysaccharides co-treated with IFNG protein] results in increased expression of NOS2 mRNA] (PMID 11161985)

Effects on cell and tissue processes:
- Pentoxifylline inhibits the reaction [APP protein results in increased autophagy], in Brain, Cell Line, Tumor (PMID 20620236)
- Pentoxifylline inhibits the reaction [Amphotericin B results in decreased cell chemotaxis], in Neutrophils (PMID 2261511)
- Pentoxifylline affects cell cycle (PMID 9921918)
- [TNF protein co-treated with Pentoxifylline] results in decreased cell cycle, in Cell Line, Tumor (PMID 7598686)
- Pentoxifylline inhibits the reaction [APP protein results in increased cell death], in Brain, Cell Line, Tumor (PMID 20620236)
- Pentoxifylline promotes the reaction [TNF protein results in increased cell differentiation], in Cell Line, Tumor (PMID 7598686)
- Pentoxifylline promotes the reaction [TNF protein results in decreased cell population proliferation], in Cell Line, Tumor (PMID 7598686)
- Pentoxifylline results in decreased cell population proliferation (PMID 18617301)
- Pentoxifylline promotes the reaction [TNF protein inhibits the reaction [Acetylcholine results in increased monoatomic ion transport]], in Cell Line, Tumor (PMID 7598686)
- Pentoxifylline results in decreased neutrophil activation, in Neutrophils (PMID 2259185)
- Pentoxifylline inhibits the reaction [APP protein results in increased response to oxidative stress], in Brain, Cell Line, Tumor (PMID 20620236)
